# PdxR2 - Enterobacteriales

Organism: Enterobacteriales
Source: RegPrecise 3
Regulator type: Transcription factor
Genomes: Salmonella typhimurium LT2 (4 genes); Klebsiella pneumoniae subsp. pneumoniae MGH 78578 (3 genes); Citrobacter koseri ATCC BAA-895 (4 genes); Serratia proteamaculans 568 (4 genes); Enterobacter sp. 638 (4 genes)
Most common sites: TTTGTCATAGGTCAAT, ATTGACCTATGACAAA, ATTGTCATATGCTAAA, TTTAGCATATGACAAT, TTCGTCCTATGCTAAA, TTTAGCATAGGACGAA

Regulated gene orthologs, most conserved first:
- pdxR2 (Predicted transcriptional regulator of pyridoxine metabolism, GntR/MocR family): 5 of 5 genomes (STM2436, KPN_02767, CKO_00371, Spro_2563, Ent638_4213)
- pdxK (Pyridoxal kinase (EC 2.7.1.35)): 5 of 5 genomes (STM2435, KPN_02766, CKO_00372, Spro_2566, Ent638_4211)
- COG0518 (Putative glutamine amidotransferase-like protein): 4 of 5 genomes (STM2437, CKO_00370, Spro_2565, Ent638_4214)
- pdxZ (Short hypothetical protein in pyridoxine metabolism): 4 of 5 genomes (STM2434, KPN_02765, CKO_00373, Spro_2564)
- COG0325 (Predicted pyridoxal phosphate-dependent enzyme, YBL036C type): 1 of 5 genomes (Ent638_4212)

Biological process: Pyridoxine/pyridoxal homeostasis
Effector: Pyridoxal-5-phosphate
Regulator family: GntR/MocR
